A KEGG ortholog group

## Pathways
- Cytoskeleton in muscle cells (map04820)
- Arrhythmogenic right ventricular cardiomyopathy (map05412)

## Diseases
- Hypertrophic cardiomyopathy (H00292)
- Dilated cardiomyopathy (H00294)
- Distal myopathy (H00594)
- Congenital myopathy (H01810)

## Functional classification
- KEGG Orthology (KO) > Brite Hierarchies > Protein families: genetic information processing > Membrane trafficking
- KEGG Orthology (KO) > Brite Hierarchies > Protein families: signaling and cellular processes > Cytoskeleton proteins
- KEGG Orthology (KO) > Brite Hierarchies > Protein families: signaling and cellular processes > Exosome
- Membrane trafficking > Exocytosis > Small GTPases and associated proteins > Rab associated proteins
- Cytoskeleton proteins > Eukaryotic cytoskeleton proteins > Actin filaments / Microfilaments > Actin-binding proteins > Cross-linking proteins
- Exosome > Exosomal proteins > Exosomal proteins of other body fluids (saliva and urine)
- Exosome > Exosomal proteins > Exosomal proteins of colorectal cancer cells
- Exosome > Exosomal proteins > Exosomal proteins of bladder cancer cells

This ortholog is actinin alpha 2/3.
KEGG ortholog K21073
Symbol: ACTN2_3

## Genes in model organisms
- Homo sapiens (human): ACTN2, ACTN3
- Mus musculus (house mouse): Actn2, Actn3
- Rattus norvegicus (rat): Actn3, Actn2
- Danio rerio (zebrafish): actn3b, actn3a, actn2b

## References
- Beggs AH et al. Cloning and characterization of two human skeletal muscle alpha-actinin genes located on chromosomes 1 and 11. J Biol Chem 267:9281-8 (1992) PMID:1339456
